3,5-diphosphomevalonate (cpd27451) in ModelSEED biochemistry

formula C6H10O10P2, charge -4, mass 308.0; SMILES CC(CCOP(=O)([O-])O)(CC(=O)[O-])OP(=O)([O-])[O-]; InChIKey DKXZSGIZFNWMLJ-ZCFIWIBFSA-J

Synonyms: (3R)-3-methyl-3,5-bis(phosphonatooxy)pentanoate; (R)-3,5-bisphosphomevalonate; (R)-mevalonate-3,5-bisphosphate; D-ribulose-1,5-diphosphate; mevalonate-3,5-bisphosphate; mevalonate-35-dp; mevalonate-DP; mevalonate-bisphosphate

MetaCyc MEVALONATE-DP; ChEBI 82774

Formed in:
- ATP + (R)-mevalonate 3-phosphate <=> ADP + 3,5-diphosphomevalonate (rxn42732, EC 2.7.1.186)
Consumed in:
- 3,5-diphosphomevalonate => Phosphate + CO2 + Isopentenyl phosphate (rxn41263, EC 4.1.1.110)